Organism: Homo sapiens
Type: enzyme
Location: Multi-pass membrane protein; Isoform 2:Nucleus membrane
General function: Involved in nucleoside transmembrane transporter activity
Specific function: Mediates equilibrative transport of purine, pyrimidine nucleosides and the purine base hypoxanthine. Less sensitive than SLC29A1 to inhibition by nitrobenzylthioinosine (NBMPR), dipyridamole, dilazep and draflazine
Domains: Nucleoside_tran (PF01733)

Associated metabolites:
Adenine; Hypoxanthine; Ethanol (PMID 19298329); Dilazep; Draflazine

Pathways:
Azathioprine Action Pathway (SMP00427); Mercaptopurine Action Pathway (SMP00428); Mercaptopurine Metabolism Pathway (SMP00609); Thioguanine Action Pathway (SMP00430)

Gene Ontology:
Component: cell part; membrane
Function: nucleoside transmembrane transporter activity; nucleobase, nucleoside, nucleotide and nucleic acid transmembrane transporter activity; substrate-specific transmembrane transporter activity; transmembrane transporter activity; transporter activity
Process: transport; establishment of localization

References:
PMID 14702039, PMID 15489334, PMID 19413330, PMID 9478986, PMID 9396714, PMID 7639753, PMID 12590919, PMID 16214850

Protein: Equilibrative nucleoside transporter 2 (gene SLC29A2, UniProt Q14542, HMDBP03195, locus 11q13); also called 36 kDa nucleolar protein HNP36, Delayed-early response protein 12, Equilibrative NBMPR-insensitive nucleoside transporter, Equilibrative nitrobenzylmercaptopurine riboside-insensitive nucleoside transporter, Hydrophobic nucleolar protein, 36 kDa, Nucleoside transporter, ei-type, Solute carrier family 29 member 2